Gene list: RAFFAELE_EXP.2_90-105MN_MYB30OX/WT_UP
Species: Arabidopsis thaliana
Database: PlantGSEA
Description: Significantly induced-regulated in 90-105mn / Exp.2 upon inoculated MYB30ox compared to inoculated wild-type (Table S1 PubmedID:18326828)

Plant immune responses to pathogen attack include the hypersensitive response (HR), a form of programmed cell death occurring at invasion sites. We previously reported on Arabidopsis thaliana MYB30, a transcription factor that acts as a positive regulator of a cell death pathway conditioning the HR. Here, we show by microarray analyses of Arabidopsis plants misexpressing MYB30 that the genes encoding the four enzymes forming the acyl-coA elongase complex are putative MYB30 targets. The acyl-coA elongase complex synthesizes very-long-chain fatty acids (VLCFAs), and the accumulation of extracellular VLCFA-derived metabolites (leaf epidermal wax components) was affected in MYB30 knockout mutant and overexpressing lines. In the same lines, a lipid extraction procedure allowing high recovery of sphingolipids revealed changes in VLCFA contents that were amplified in response to inoculation. Finally, the exacerbated HR phenotype of MYB30-overexpressing lines was altered by the loss of function of the acyl-ACP thioesterase FatB, which causes severe defects in the supply of fatty acids for VLCFA biosynthesis. Based on these findings, we propose a model in which MYB30 modulates HR via VLCFAs by themselves, or VLCFA derivatives, as cell death messengers in plants
Authors: Liming Lai and Xijin Ge
Collection: Literature

Genes (230):
4CL5, AAC2, ABCA7, ABCB21, ACA2, ACR7, ADT5, AIR12, alpha-ADR, AOC1, AOC3, APR3, ARGAH2, AT1G03040, AT1G04770, AT1G05340, AT1G06000, AT1G11100, AT1G13340, AT1G13470, AT1G22410, AT1G23850, AT1G25400, AT1G26380, AT1G28600,
AT1G30700, AT1G43910, AT1G48860, AT1G51890, AT1G56060, AT1G57630, AT1G65690, AT1G67800, AT1G68620, AT1G76360, AT1G77370, AT1G77840, AT1G78210, AT2G04400, AT2G12290, AT2G16900, AT2G17500, AT2G18690, AT2G21520, AT2G26440, AT2G27660, AT2G30550, AT2G39360, AT2G41380, AT2G42360,
AT2G43320, AT3G01720, AT3G04640, AT3G09010, AT3G09410, AT3G13950, AT3G18250, AT3G22600, AT3G25610, AT3G47480, AT3G47540, AT3G50900, AT3G51450, AT3G54150, AT3G55470, AT3G57450, AT3G57460, AT4G03450, AT4G11170, AT4G12070, AT4G16260, AT4G20460, AT4G21865, AT4G22470, AT4G25030,
AT4G25900, AT4G26910, AT4G28400, AT4G30470, AT4G35320, AT4G39670, AT5G03610, AT5G06750, AT5G08240, AT5G10760, AT5G12420, AT5G15640, AT5G18470, AT5G18750, AT5G24760, AT5G25260, AT5G26220, AT5G35735, AT5G37740, AT5G38710, AT5G38900, AT5G39670, AT5G46230, AT5G47330, AT5G47730,
AT5G52760, AT5G52810, AT5G53110, AT5G55620, AT5G67340, AtIPCS2, ATL6, ATMG01200, ATR2, ATSDI1, B120, BAP1, CCR2, CDPK1, CER2, CER3, CHI, CHX16, CIPK8, CLH1, COBL2, COBL5, COBL8, CRK13, CRK36,
CRK7, cwINV6, CYP710A1, CYP71A13, CYP81D8, CYP83B1, DFL2, DHNAT1, DHS1, DUR3, EDA9, EDS16, EDS5, EXL4, EXLA1, EXO, FAH1, FAS4, FRK1, G6PD6, GAD4, GBF6, GCL1, GLP5, GPT2,
GSTU13, GSTU4, HA2, HEMA2, HLECRK, Hsp70-2, JAZ1, JR1, KCS1, KCS20, KCS3, LACS3, LHT7, LOX2, LOX4, MSRB7, MSRB9, MSS3, MYB15, MYB4, MYBR1, NAC047, NAC053, nad4L, NADP-ME2,
NIMIN1, NPC3, NRT2.6, NSF, NST-K1, OMT1, OPR3, PA200, PAD3, PAD4, PAL1, PAL2, PAP17, PBD2, PBP1, PCR2, PER4, PHI-1, PK1B, PLDBETA2, PLL4, PMT5, PPI1, PSK2, PSK4,
RABA1f, RHL41, RING1, RPT2a, SARD1, SBT3.5, SIP1A, SOT16, SS2, STN1, STZ, SULTR1;2, SULTR4;1, TAT3, TCH4, Tic20-IV, TPX1, TRP1, UGT73B5, VSR7, WES1, WRKY46, WRKY48, WRKY54, XGD1,
XTH18, YLS5, ZAT11, ZF3, ZIP11
